# Dihydrofolate reductase (gene DYR, UniProt B0YJ76, HMDBP07376); also called SubName: cDNA, FLJ93028, Homo sapiens dihydrofolate reductase (DHFR), mRNA

Organism: Homo sapiens
Type: enzyme
General function: Involved in dihydrofolate reductase activity
Domains: DHFR_1 (PF00186)

## Reactions
reaction R00936 (experimental data)
reaction R00937 (experimental data)
reaction R00939 (experimental data)
reaction R00940 (experimental data)
reaction R02235 (experimental data)
reaction R02236 (experimental data)

## Pathways
One carbon pool by folate (map00670)

## Associated metabolites
Folic acid; Dihydrofolic acid; Tetrahydrofolic acid; NADP; NADPH; NAD; NADH

## Gene Ontology
Function: binding; nucleotide binding; catalytic activity; oxidoreductase activity; oxidoreductase activity, acting on the ch-nh group of donors; nadp or nadph binding; oxidoreductase activity, acting on the ch-nh group of donors, nad or nadp as acceptor; dihydrofolate reductase activity
Process: metabolic process; nitrogen compound metabolic process; cellular nitrogen compound metabolic process; nucleobase, nucleoside, nucleotide and nucleic acid metabolic process; nucleobase, nucleoside and nucleotide metabolic process; nucleoside phosphate metabolic process; nucleotide metabolic process; cellular metabolic process; oxidation reduction; cellular amino acid and derivative metabolic process; cellular amino acid metabolic process; serine family amino acid metabolic process; glycine metabolic process; nucleotide biosynthetic process; glycine biosynthetic process

## References
PMID 18056255